Organism: Homo sapiens

Steps in order:

Step 1. SCNN channels transport extracellular Na+ to cytosol
Amiloride-sensitive sodium channels (SCNNs, aka ENaCs, epithelial Na+ channels, non voltage-gated sodium channels) belong to the epithelial Na+ channel/degenerin (ENaC/DEG) protein family and mediate the transport of Na+ (and associated water) through the apical membrane of epithelial cells in kidney, colon and lungs. This makes SCNNs important determinants of systemic blood pressure. The physiological activator for SCNNs is unknown but as they belong in the same family as acid-sensitive ion channels (ASICs, which are mediated by protons), these may also be the activating ligands for SCNNs. SCNNs are probable heterotrimers comprising an alpha (or interchangeable delta subunit), beta and gamma subunit (Horisberger 1998).
Reaction: Na+ [extracellular region] => Na+ [cytosol]
Catalysed by: SCNN channels [plasma membrane], ligand-gated sodium channel activity
Inhibitors (-): amiloride [extracellular region]
Where:
  SCNN channels = complex of SCNN1G, SCNN1A/1D, SCNN1B
  SCNN1A/1D = any of SCNN1A, SCNN1D
  amiloride = amiloride [Guide to Pharmacology:2421]
PMID: 9719863, 28790369
Leads to: step 2

Step 2. CALHM1:CALHM3 transports ATP from the cytosol to the extracellular region
The CALHM1 channel transports ATP across the plasma membrane in response to depolarization of the membrane (Taruno et al. 2013). Heteromeric complexes containing both CALHM1 and CALHM3 have voltage-gating that is faster than homomeric CALHM1 complexes and resembles the voltage gating observed in taste cells in vivo (Ma et al. 2018). In mice, knockout of Calhm1 strongly affected voltage-gated currents associated with ATP release and Calhm1 and Calhm3 are sorted to the basolateral membrane of taste cells.
Reaction: ATP [cytosol] => ATP [extracellular region]
Catalysed by: CALHM1:CALHM3 [plasma membrane], ATP transmembrane transporter activity
Positive regulators: Na+ [cytosol]
Where:
  CALHM1:CALHM3 = complex of CALHM3, 5 CALHM1
Follows, from another pathway: TRPM4 transports Na+ from the extracellular region to the cytosol; TRPM5 transports Na+ from the extracellular region to the cytosol; SCN2A:SCN1B,2B,4B transports Na+ from the extracellular region to the cytosol; SCN3A:SCN2B,4B transports Na+ from the extracellular region to the cytosol; SCN9A:SCN1B,2B,4B transports Na+ from the extracellular region to the cytosol

Members (6): CALHM1, CALHM3, SCNN1A, SCNN1B, SCNN1D, SCNN1G

These steps make up the pathway: Sensory perception of salty taste
Reactome R-HSA-9730628; GO: sensory perception of taste (GO:0050909)

Part of: Sensory perception of taste

Initially, type I taste bud cells were suggested to be responsible for tasting low concentrations of salt, however a subset of type II taste bud cells are now thought to be responsible (Nomura et al. 2020). The identity of salt-tasting cells remains a subject of current research. The ability to taste low concentrations of salt is at least partially due to an amiloride-sensitive sodium channel believed to be an SCNN channel (ENaC channel). SCNN complexes contain the pore-forming subunit SCNN1A or SCNN1D, and the modulatory subunits SCNN1B and SCNN1G, all of which have been detected in human taste buds (Rossier et al. 2004, Stähler et al. 2008). Knockout of SCNN1A in mice abolished amiloride-sensitive salt taste and attraction to low concentrations of salt, however SCNN1B and SCNN1G do not colocalize with SCNN1A in taste cells of mice (Lossow et al. 2020), raising the question of the subunit composition of the SCNN complex. SCNN1D is present in human taste cells but not in mouse taste cells.
In humans, a SCNN channel containing SCNN1A or SCNN1D located in the plasma membrane is believed to transport sodium ions from the extracellular region into the cytosol, resulting in depolarization that causes CALHM1:CALHM3 channels to open and release ATP, a neurotransmitter, from the cytosol to the extracellular region.
PMID: 25559847, 32344597, 14752036, 32006019, 32229307, 20033988